Pathway: GMP biosynthesis via salvage pathway
Organism: Escherichia coli (strain K12)

Class: Purine metabolism

Member: Guanosine-inosine kinase, gene gsk (b0477), UniProt P0AEW6, EC 2.7.1.73
  guanosine + ATP => GMP + ADP + H(+) [RHEA:27710] PMID:10879466, PMID:7665468
  inosine + ATP => IMP + ADP + H(+) [RHEA:21140] PMID:10879466, PMID:7665468
  Cofactors: Mg(2+)
  Regulation: Guanosine and inosine kinase activities are both inhibited by ppGpp, a nucleotide messenger universally produced in bacteria following nutrient starvation. ppGpp binds to Gsk, and inhibits its activity by blocking conformational dynamics and inducing tetramerization. Inhibiting purine nucleotide synthesis is required during starvation to maintain levels of the metabolite 5'-phosphoribosyl-1'-diphosphate (pRpp), which is required for the synthesis of histidine and tryptophan (PubMed:32857952). Activity is slightly increased in the presence of pyrimidine nucleotides, while it is markedly inhibited by GDP and GTP (PubMed:10879466). Activity is stimulated by K(+) ions (PubMed:7665468). Guanosine and inosine kinase activities are inhibited by Cu(2+) or Zn(2+) (PubMed:7665468).
  Function: Catalyzes the phosphorylation of guanosine and inosine to GMP and IMP, respectively (PubMed:10879466, PubMed:7665468, PubMed:7721718). Can also use deoxyguanosine and xanthosine, but not adenosine, uridine, cytidine or deoxythymidine (PubMed:10879466, PubMed:7665468). Shows a strong preference for guanosine (PubMed:10879466, PubMed:7665468). dATP can serve as a phosphate donor as well as ATP. Shows weaker activity with UTP and CTP (PubMed:10879466, PubMed:7665468).
  Evidence for the pathway: curator inference (PMID:11440147)

Sub-pathway: GMP from guanine
Step 1 of 1: Xanthine-guanine phosphoribosyltransferase, gene gpt (b0238), UniProt P0A9M5, EC 2.4.2.-, 2.4.2.22
  guanine + 5-phospho-alpha-D-ribose 1-diphosphate => GMP + diphosphate [RHEA:25424] PMID:3886014, PMID:9100006
  xanthine + 5-phospho-alpha-D-ribose 1-diphosphate => XMP + diphosphate [RHEA:10800] PMID:3886014, PMID:9100006
  hypoxanthine + 5-phospho-alpha-D-ribose 1-diphosphate => IMP + diphosphate [RHEA:17973] PMID:3886014, PMID:9100006
  Cofactors: Mg(2+)
  Regulation: Inhibited by thioguanine, GMP and, to a lesser extent, by thioxanthine, azaxanthine and azaguanine (PubMed:3886014). Highly inhibited by nucleoside phosphonates, which are product analogs (PubMed:23927482).
  Location: Cell inner membrane; Peripheral membrane protein
  Function: Purine salvage pathway enzyme that catalyzes the transfer of the ribosyl-5-phosphate group from 5-phospho-alpha-D-ribose 1-diphosphate (PRPP) to the N9 position of the 6-oxopurines guanine and xanthine to form the corresponding ribonucleotides GMP (guanosine 5'-monophosphate) and XMP (xanthosine 5'-monophosphate), with the release of PPi. To a lesser extent, also acts on hypoxanthine (PubMed:3886014, PubMed:9100006). Does not ribophosphorylate adenine (PubMed:3886014).
  Evidence for the pathway: curator inference (PMID:9100006)
